DNA (cytosine-5)-methyltransferase 3A (gene DNMT3A, UniProt Q9Y6K1, HMDBP00416, locus 2p23); also called DNA MTase HsaIIIA, DNA methyltransferase HsaIIIA, Dnmt3a, M.HsaIIIA

Organism: Homo sapiens
EC: 2.1.1.37, 2.1.1.-
Location: Nucleus; Cytoplasm
General function: Involved in DNA binding
Specific function: Required for genome-wide de novo methylation and is essential for the establishment of DNA methylation patterns during development. DNA methylation is coordinated with methylation of histones. It modifies DNA in a non-processive manner and also methylates non-CpG sites. May preferentially methylate DNA linker between 2 nucleosomal cores and is inhibited by histone H1. Plays a role in paternal and maternal imprinting. Required for methylation of most imprinted loci in germ cells. Acts as a transcriptional corepressor for ZNF238. Can actively repress transcription through the recruitment of HDAC activity (By similarity).
Domains: PWWP (PF00855), DNA_methylase (PF00145)

Reactions
S-Adenosylmethionine + DNA = S-Adenosylhomocysteine + DNA containing 5-methylcytosine (experimental data)
S-Adenosylmethionine + DNA cytosine = S-Adenosylhomocysteine + DNA 5-methylcytosine (experimental data; R04858)

Pathways
Cysteine and methionine metabolism (map00270)

Associated metabolites
S-Adenosylmethionine; S-Adenosylhomocysteine; 5-Methylcytosine

Gene Ontology
Biological process: spermatogenesis; negative regulation of transcription from RNA polymerase II promoter; DNA methylation involved in gamete generation; regulation of gene expression by genetic imprinting; cellular response to amino acid stimulus; DNA methylation involved in embryo development; DNA methylation on cytosine within a CG sequence; hypermethylation of CpG island; methylation-dependent chromatin silencing; S-adenosylhomocysteine metabolic process; S-adenosylmethioninamine metabolic process
Cellular component: cytoplasm; nuclear heterochromatin; nuclear matrix; chromosome, centromeric region; euchromatin
Function: ion binding; cation binding; metal ion binding; binding; transition metal ion binding; zinc ion binding; nucleic acid binding; dna binding
Molecular function: metal ion binding; chromatin binding; DNA binding; DNA (cytosine-5-)-methyltransferase activity; DNA (cytosine-5-)-methyltransferase activity, acting on CpG substrates; unmethylated CpG binding
Process: metabolic process; macromolecule metabolic process; cellular macromolecule metabolic process; dna metabolic process; dna modification; dna alkylation; dna methylation

References
PMID 15815621, PMID 15489334, PMID 18669648, PMID 17081983, PMID 19413330, PMID 16682412, PMID 10433969, PMID 12138111, PMID 12145218, PMID 10325416, PMID 16357870, PMID 17200670, PMID 17713477